Curated chemical-gene interactions, Comparative Toxicogenomics Database
Organism: Mus musculus

The compound results in increased expression of mRNA:
- Ager, Cxcl2, Il1b, Nlrp3, S100a8, S100a9 (PMID 24747151)
- Cxcl1 (PMID 22157104)

The compound results in increased expression of protein:
- Gpt, Hmgb1 (PMID 24747151)
- Il4 (PMID 21094227)

Interactions in context:
- AGER protein affects the reaction [the compound results in increased expression of GPT protein] (PMID 24747151)
- Progesterone promotes the reaction [the compound results in increased expression of CXCL1 mRNA] (PMID 22157104)
- [Progesterone co-treated with the compound] results in increased expression of CXCL2 mRNA (PMID 22157104)
- eritoran inhibits the reaction [the compound results in increased expression of GPT protein] (PMID 24747151)
- IL4 results in increased susceptibility to the compound (PMID 21094227)

Compound: Dicloxacillin (MeSH D004009)
